MNXR187052: reaction in the MetaNetX namespace

Reaction: Peptides-holder (MNXM1091371) + L-lysine (MNXM1364268) = Peptide-with-C-terminal-Lysine (MNXM744206) + H2O (WATER)
Mass and charge balanced.
Compounds:
- Peptides-holder (MNXM1091371; seedM:cpd36163), C2H3NO2*2, charge 0, SMILES [*][NH2+][C@@H]([*])C(=O)[O-]
- L-lysine (MNXM1364268; chebi:32551), C6H15N2O2, charge 1, SMILES [NH3+]CCCC[C@H]([NH3+])C(=O)[O-]
- Peptide-with-C-terminal-Lysine (MNXM744206; seedM:cpd36292), C8H16N3O3*2, charge 1, SMILES [*][NH2+][C@@H]([*])C(=O)N[C@@H](CCCC[NH3+])C(=O)[O-]
- H2O (WATER; mnx:WATER), H2O, charge 0, SMILES [H]O[H]

The same reaction in each source database:
- ModelSEED rxn46756: H2O + Peptide-with-C-terminal-Lysine = L-Lysine + Peptides-holder
